Reactions and enzymes of one metabolic pathway
1. (2R,3S)-butane-2,3-diol + NAD+ = acetoin + NADH + H+
   enzyme: no enzyme assigned;  (EC 1.1.1); (R,R)-butanediol dehydrogenase (EC 1.1.1.4) [Homo sapiens SORD; Saccharomyces cerevisiae S288C BDH1; Bacillus subtilis subsp. subtilis str. 168 bdhA]; (S,S)-butanediol dehydrogenase (EC 1.1.1.76); meso-2,3-butandiol dehydrogenase (EC 1.1.1.B20)
   note: natural substrates
   ids: KEGG R02344; MetaCyc RXN-11035; SABIO-RK 15101; BRENDA BR49656,BS165094,BS165096,BS437688
Gene names in square brackets are Swiss-Prot proteins with that EC number.

Pathway: meso-butanediol biosynthesis I (MetaCyc pathway; reactions matched in BKMS-react)